aldehydo-L-lyxose (cpd32521) in ModelSEED biochemistry

formula C5H10O5, charge 0, mass 150.131; SMILES O=C[C@H](O)[C@H](O)[C@@H](O)CO; InChIKey PYMYPHUHKUWMLA-YUPRTTJUSA-N

Synonyms: L-Lyx; L-lyxose; WURCS=2.0/1,1,0/[o221h]/1/

MetaCyc CPD-15868, L-Lyxose; ChEBI 28480

Formed in:
- L-Lyxose <=> aldehydo-L-lyxose (rxn44465)
- H+ [inside] + aldehydo-L-lyxose [inside] <=> H+ [outside] + aldehydo-L-lyxose [outside] (rxn49921)
Consumed in:
- aldehydo-L-lyxose <=> L-Lyxulose (rxn49811)